EC 2.5.1.29: geranylgeranyl diphosphate synthase (BRENDA) (part 4 of 8)
Reaction: (2E,6E)-farnesyl diphosphate + isopentenyl diphosphate = diphosphate + geranylgeranyl diphosphate

Protein in Rattus norvegicus: studied in [Sagami 1992, Matsumura 2007]; Ggps1 (Q6F596) [Matsumura 2004]
Natural substrates and products in Rattus norvegicus: (E,E)-farnesyl diphosphate + isopentenyl diphosphate -> geranylgeranyl diphosphate + diphosphate [Sagami 1992]; dimethylallyl diphosphate + 3 isopentenyl diphosphate -> geranylgeranyl diphosphate + 3 diphosphate (9% of the activity with farnesyl diphosphate) [Sagami 1992]; geranyl diphosphate + 2 isopentenyl diphosphate -> geranylgeranyl diphosphate + 2 diphosphate (15% of the activity with farnesyl diphosphate) [Sagami 1992]; (E,E)-farnesyl diphosphate + isopentenyl diphosphate -> diphosphate + geranylgeranyl diphosphate (the expression level of the active GGPS is at least regulated through the splicing of intron 4b of its gene) [Matsumura 2004]
Substrates and products in Rattus norvegicus: (E,E)-farnesyl diphosphate + isopentenyl diphosphate -> geranylgeranyl diphosphate + diphosphate (product: E,E)-geranylgeranyl diphosphate) [Sagami 1992]; (E,E)-farnesyl diphosphate + isopentenyl diphosphate -> diphosphate + geranylgeranyl diphosphate [Matsumura 2004]; trans,trans-farnesyl diphosphate + isopentenyl diphosphate -> diphosphate + geranylgeranyl diphosphate [Matsumura 2007]
Inhibitors (-) in Rattus norvegicus: (E,E,E)-geranylgeranyl diphosphate [Sagami 1992]; (Z,E,E)-Geranylgeranyl diphosphate [Sagami 1992]; 3-azageranylgeranyl diphosphate (0.0009 mM, 90% inhibition) [Sagami 1992]
KM in Rattus norvegicus: 0.00071 mM for trans,trans-farnesyl diphosphate (pH 7.0, 37°C, wild-type enzyme) [Matsumura 2007]; 0.002 mM for trans,trans-farnesyl diphosphate (pH 7.0, 37°C, carboxy-terminal deletion mutant DELTA-4) [Matsumura 2007]; 0.0028 mM for trans,trans-farnesyl diphosphate (pH 7.0, 37°C, carboxy-terminal deletion mutant DELTA-8) [Matsumura 2007]; 0.0029 mM for isopentenyl diphosphate (pH 7.0, 37°C, wild-type enzyme) [Matsumura 2007]; 0.0051 mM for isopentenyl diphosphate (pH 7.0, 37°C, carboxy-terminal deletion mutant DELTA-4) [Matsumura 2007]; 0.055 mM for trans,trans-farnesyl diphosphate (pH 7.0, 37°C, carboxy-terminal deletion mutant DELTA-12) [Matsumura 2007]; 0.056 mM for isopentenyl diphosphate (pH 7.0, 37°C, carboxy-terminal deletion mutant DELTA-8) [Matsumura 2007]
Specific activity in Rattus norvegicus: 0.000176 µmol/min/mg (carboxy-terminal deletion mutant DELTA-8) [Matsumura 2007]; 0.0306 µmol/min/mg (carboxy-terminal deletion mutant DELTA-8) [Matsumura 2007]; 0.0983 µmol/min/mg (carboxy-terminal deletion mutant DELTA-4) [Matsumura 2007]; 0.117 µmol/min/mg (wild-type enzyme) [Matsumura 2007]
Source tissue in Rattus norvegicus: liver [Sagami 1992]; brain (expression level of 1a-type mRNA, encoding the active enzyme form is higher than that of 1b-type mRNA, encoding an inactive enzyme form) [Matsumura 2004]; heart (expression level of 1a-type mRNA, encoding the active enzyme form is higher than that of 1b-type mRNA, encoding an inactive enzyme form) [Matsumura 2004]; liver (expression level of 1a-type mRNA, encoding the active enzyme form is higher than that of 1b-type mRNA, encoding an inactive enzyme form) [Matsumura 2004]; ovary (expression level of 1a-type mRNA, encoding the active enzyme form is the same as that of 1b-type mRNA, encoding an inactive enzyme form. During testis development the total GGPS mRNSA expression level increases, accompanied by an increase in 1 n-type mRNA, the expression level pf 1a-type mRNA remains kept unchanges) [Matsumura 2004]; testis (expression level of 1a-type mRNA, encoding the active enzyme form is the same as that of 1b-type mRNA, encoding an inactive enzyme form) [Matsumura 2004]; thymus (expression level of 1a-type mRNA, encoding the active enzyme form is higher than that of 1b-type mRNA, encoding an inactive enzyme form) [Matsumura 2004]
Variants in Rattus norvegicus: the farnesyl-transferring activities of wild-type GGPS, DELTA-4, DELTA-8 and DELTA-12 carboxyterminal deletion mutants are relatively in a ratio of 1.0, 0.84, 0.26 and 0.0015. Each Km value of the four recombinants are estimated to be 0.00071, 0.002, 0.0028 and 0.055 mM for farnesyl diphosphate and to be 0.0029, 0.0051, 0.056 and above 0.1 mM for isopentenyl diphosphate, respectively. Allylic substrate specificities of these recombinants are estimated by quantitative analysis of the products, revealing that DELTA-8 and DELTA-12 mutants lack the ability to accept dimethylallyl and geranyl diphosphates compared to wild-type GGPS and DELTA-4 mutant [Matsumura 2007]
Stability in Rattus norvegicus: KMFTEENE residing on the carboxyl-terminal sequence of GGPS stabilizes the active region involved in the substrate binding and catalysis [Matsumura 2007]
Cloning in Rattus norvegicus: protein expressed from 1a-type mRNA is active, protein expressed from 1b-type mRNA is inactive, expression level in HeLa cells, Cos-7 and 293 cells is about 10% relative to that in Escherichia coli. When fusion of beta-galactosidase with C-terminal regions differing between the 1a-type and the 1b-type proteins are expressed in HeLa cells, the expressed fusion proteins are both active but the latter fusion protein expresion level is considerably low compared with the former one [Matsumura 2004]; the histidine-tagged deletion mutants (from the carboxyl terminus) (DELTA-4, DELTA-8, DELTA-12 and DELTa-16) are overexpressed in Escherichia coli BL21 (DE3) and purified in a stable form by nickel affinity chromatography except for one mutant DELTA-16 [Matsumura 2007]
Purification in Rattus norvegicus: the histidine-tagged deletion mutants (from the carboxyl terminus) (DELTA-4, DELTA-8, DELTA-12 and DELTa-16) are overexpressed in Escherichia coli BL21 (DE3) and purified in a stable form by nickel affinity chromatography except for one mutant DELTA-16 [Matsumura 2007]
Names used in Rattus norvegicus: geranylgeranyl diphosphate synthase [Matsumura 2004, Matsumura 2007]; GGPS [Matsumura 2004, Matsumura 2007]

Protein in Bos taurus: studied in [Sagami 1993, Sagami 1994]
Natural substrates and products in Bos taurus: (E,E)-farnesyl diphosphate + isopentenyl diphosphate -> geranylgeranyl diphosphate + diphosphate [Sagami 1993, Sagami 1994]; dimethylallyl diphosphate + 3 isopentenyl diphosphate -> geranylgeranyl diphosphate + 3 diphosphate (0.3% of the activity with farnesyl diphosphate) [Sagami 1993]; geranyl diphosphate + 2 isopentenyl diphosphate -> geranylgeranyl diphosphate + 2 diphosphate (3% of the activity with farnesyl diphosphate) [Sagami 1993]; geranyl diphosphate + 2 isopentenyl diphosphate -> geranylgeranyl diphosphate + 2 diphosphate [Sagami 1994]
Substrates and products in Bos taurus: (E,E)-farnesyl diphosphate + isopentenyl diphosphate -> geranylgeranyl diphosphate + diphosphate (product: exclusive product) [Sagami 1994]; dimethylallyl diphosphate + 3 isopentenyl diphosphate -> geranylgeranyl diphosphate + 3 diphosphate [Sagami 1994]; geranyl diphosphate + 2 isopentenyl diphosphate -> geranylgeranyl diphosphate + 2 diphosphate (product: geranylgeranyl diphosphate + farnesyl diphosphate) [Sagami 1994]
Metals and ions in Bos taurus: Mg2+ (required for activity) [Sagami 1993, Sagami 1994]; Mg2+ (optimal activity at 5-10 mM) [Sagami 1993]; Mn2+ (required for activity) [Sagami 1993, Sagami 1994]; Mn2+ (optimal activity at 0.5-1 mM) [Sagami 1993]; Mg2+ (maximal activity at 1 mM) [Sagami 1994]; Mn2+ (maximal activity at 1 mM, less effective than Mg2+) [Sagami 1994]; Zn2+ (maximal activity at 1 mM, approx. 30% of activation with Mg2+) [Sagami 1994]
Activators (+) in Bos taurus: octyl glucoside (0.8%, 5fold activation) [Sagami 1993]; octyl glucoside (0.8%, 1.2fold activation) [Sagami 1994]
Inhibitors (-) in Bos taurus: (E,E,E)-geranylgeranyl diphosphate (0.005 mM, 50% inhibition, competitive vs. farnesyl diphosphate) [Sagami 1994]; (Z,E,E)-Geranylgeranyl diphosphate (0.005 mM, approx. 50% inhibition, competitive vs. farnesyl diphosphate) [Sagami 1994]; 3-azageranylgeranyl diphosphate [Sagami 1994]
Ki in Bos taurus: 0.0012 mM for (Z,E,E)-Geranylgeranyl diphosphate [Sagami 1994]; 0.0012 mM for (E,E,E)-geranylgeranyl diphosphate [Sagami 1994]
KM in Bos taurus: 0.00074 mM for farnesyl diphosphate [Sagami 1994]; 0.0008 mM for geranyl diphosphate [Sagami 1994]; 0.002 mM for isopentenyl diphosphate [Sagami 1994]; 0.033 mM for dimethylallyl diphosphate [Sagami 1994]
Specific activity in Bos taurus: 0.00461 µmol/min/mg [Sagami 1993]; 0.098 µmol/min/mg [Sagami 1994]
Source tissue in Bos taurus: brain [Sagami 1993]
Subunits in Bos taurus: x * 37500, tetramer or pentamer, SDS-PAGE [Sagami 1994]
Molecular weight in Bos taurus: 37500 Da (x * 37500, tetramer or pentamer, SDS-PAGE) [Sagami 1994]; 150000 Da (Superose 12, gel filtration) [Sagami 1994]; 190000 Da (Superdex 200, gel filtration) [Sagami 1994]
Temperature optimum in Bos taurus: 37 °C (assay at) [Sagami 1993]
Purification in Bos taurus: Mono Q, isoelectric focusing, Superose 12, partial purification [Sagami 1993]; ammonium sulfate, farnesylmethyl affinity gel [Sagami 1994]

Protein in Taxus canadensis: Q9ZPM3 (canadian yew) [Hefner 1998]; studied in [Burke 2002b]
Natural substrates and products in Taxus canadensis: (E,E)-farnesyl diphosphate + isopentenyl diphosphate -> geranylgeranyl diphosphate + diphosphate (66% of activity with geranyl diphosphate) [Hefner 1998]; dimethylallyl diphosphate + 3 isopentenyl diphosphate -> geranylgeranyl diphosphate + 3 diphosphate (33% of activity with geranyl diphosphate) [Hefner 1998]; geranyl diphosphate + 2 isopentenyl diphosphate -> geranylgeranyl diphosphate + 2 diphosphate (preferred substrate) [Hefner 1998]; geranyl diphosphate + 2 isopentenyl diphosphate -> geranylgeranyl diphosphate + 2 diphosphate (involved in taxol biosynthesis) [Hefner 1998]
Substrates and products in Taxus canadensis: dimethylallyl diphosphate + 3 isopentenyl diphosphate -> geranylgeranyl diphosphate + 3 diphosphate [Burke 2002b]; farnesyl diphosphate + isopentenyl diphosphate -> geranylgeranyl diphosphate + diphosphate [Burke 2002b]; geranyl diphosphate + isopentenyl diphosphate -> farnesyl diphosphate + diphosphate [Burke 2002b]
Metals and ions in Taxus canadensis: Mg2+ (required for activity) [Hefner 1998]
KM in Taxus canadensis: 0.006 mM for farnesyl diphosphate (recombinant enzyme) [Hefner 1998]; 0.007 mM for isopentenyl diphosphate (recombinant enzyme) [Hefner 1998]; 0.035 mM for Mg2+ (recombinant enzyme) [Hefner 1998]; 0.0026 mM for farnesyl diphosphate [Burke 2002b]; 0.0034 mM for Mg2+ [Burke 2002b]; 0.0077 mM for geranyl diphosphate [Burke 2002b]; 0.039 mM for isopentenyl diphosphate (cosubstrate farnesyl diphosphate) [Burke 2002b]; 0.088 mM for isopentenyl diphosphate (cosubstrate dimethylallyl diphosphate) [Burke 2002b]; 0.122 mM for isopentenyl diphosphate (cosubstrate geranyl diphosphate) [Burke 2002b]; 0.127 mM for dimethylallyl diphosphate [Burke 2002b]
kcat in Taxus canadensis: 1 s-1 for dimethylallyl diphosphate [Burke 2002b]; 2.1 s-1 for geranyl diphosphate [Burke 2002b]; 3.3 s-1 for farnesyl diphosphate [Burke 2002b]
Source tissue in Taxus canadensis: cell suspension culture [Hefner 1998]
Subunits in Taxus canadensis: dimer (2 * 31500, deduced from nucleotide sequence) [Hefner 1998]; dimer (2 * 32000, recombinant enzyme, SDS-PAGE) [Burke 2002b]
Molecular weight in Taxus canadensis: 31500 Da (2 * 31500, deduced from nucleotide sequence) [Hefner 1998]; 60000 Da (recombinant truncated enzyme, gel filtration) [Hefner 1998]; 32000 Da (2 * 32000, recombinant enzyme, SDS-PAGE) [Burke 2002b]; 66000 Da (gel filtration) [Burke 2002b]
Cloning in Taxus canadensis: expression in Saccharomyces cerevisiae [Hefner 1998]; expression of preprotein and truncated versions in Escherichia coli [Burke 2002b]
Purification in Taxus canadensis: recombinant enzyme [Hefner 1998]

Protein in Methanothermobacter thermautotrophicus: SF-4 [Tachibana 1993a, Tachibana 1993b]
Reaction and mechanism in Methanothermobacter thermautotrophicus: (2E,6E)-farnesyl diphosphate + isopentenyl diphosphate = diphosphate + geranylgeranyl diphosphate (ordered-sequential bi bi mechanism) [Tachibana 1993b]
Natural substrates and products in Methanothermobacter thermautotrophicus: (E,E)-farnesyl diphosphate + isopentenyl diphosphate -> geranylgeranyl diphosphate + diphosphate [Tachibana 1993a, Tachibana 1993b]; dimethylallyl diphosphate + 3 isopentenyl diphosphate -> geranylgeranyl diphosphate + 3 diphosphate [Tachibana 1993a]; geranyl diphosphate + 2 isopentenyl diphosphate -> geranylgeranyl diphosphate + 2 diphosphate [Tachibana 1993a]
Substrates and products in Methanothermobacter thermautotrophicus: geranyl diphosphate + 2 isopentenyl diphosphate -> geranylgeranyl diphosphate + 2 diphosphate (product: geranyl diphosphate + farnesyl diphosphate, ratio of farnesyl diphosphate to geranylgeranyl diphosphate increases to more than 2 under both conditions of substrate and product inhibition) [Tachibana 1993a]
Metals and ions in Methanothermobacter thermautotrophicus: KCl (800 mM, activates) [Tachibana 1993a]; KCl (200-2300 mM, enhances activity approx. 10fold) [Tachibana 1993b]; monovalent cations at low concentrations, i.e. 50 mM, enhance activity, at high concentrations, i.e. 400 mM, they are inhibitory, except for K+ [Tachibana 1993b]
Activators (+) in Methanothermobacter thermautotrophicus: NH4+ (50 mM, enhances activity approx. 13fold) [Tachibana 1993b]
Inhibitors (-) in Methanothermobacter thermautotrophicus: diphosphate (10 mM, 97% inhibition) [Tachibana 1993a]; p-chloromercuribenzoate (1 mM, 90% inhibition, 30% inhibition in the presence of 800 mM KCl) [Tachibana 1993a]; SDS (1%, 97% inhibition) [Tachibana 1993a]; diphosphate [Tachibana 1993b]; geranylgeranyl diphosphate [Tachibana 1993b]; Li+ (400 mM, 72% inhibition, slight activation at 50 mM) [Tachibana 1993b]; monovalent cations at low concentrations, i.e. 50 mM, enhance activity, at high concentrations, i.e. 400 mM, they are inhibitory, except for K+ [Tachibana 1993b]
KM in Methanothermobacter thermautotrophicus: 0.0126 mM for geranyl diphosphate [Tachibana 1993a]; 0.0147 mM for farnesyl diphosphate [Tachibana 1993a]; 0.0168 mM for dimethylallyl diphosphate [Tachibana 1993a]; 0.0308 mM for isopentenyl diphosphate [Tachibana 1993a]
Specific activity in Methanothermobacter thermautotrophicus: 0.14 µmol/min/mg (with farnesyl diphosphate) [Tachibana 1993a]; 0.289 µmol/min/mg (with geranyl diphosphate) [Tachibana 1993a]
Subunits in Methanothermobacter thermautotrophicus: dimer (2 * 39000, SDS-PAGE) [Tachibana 1993a]
Molecular weight in Methanothermobacter thermautotrophicus: 39000 Da (native PAGE) [Tachibana 1993a]; 78000 Da (gel filtration) [Tachibana 1993a]
pH optimum in Methanothermobacter thermautotrophicus: 8.2 [Tachibana 1993a]
Temperature optimum in Methanothermobacter thermautotrophicus: 60 °C (assay at) [Tachibana 1993a, Tachibana 1993b]; 65 °C [Tachibana 1993a]
Temperature range in Methanothermobacter thermautotrophicus: 30-72 °C (approx. 30% of maximal activity at 30°C, approx. 80% of maximal activity at 72°C) [Tachibana 1993a]
Thermal stability in Methanothermobacter thermautotrophicus: 65 °C (in presence of 800 mM KCl, 30 min, stable) [Tachibana 1993a]; 72 °C (in the presence of 3500 mM KCl) [Tachibana 1993a]

Protein in Plasmodium vivax: gene PVX_092040 [Artz 2011]
Natural substrates and products in Plasmodium vivax: (2E,6E)-farnesyl diphosphate + isopentenyl diphosphate -> diphosphate + geranylgeranyl diphosphate [Artz 2011]
Substrates and products in Plasmodium vivax: geranyl diphosphate + dimethylallyl diphosphate -> diphosphate + geranylgeranyl diphosphate [Artz 2011]
Metals and ions in Plasmodium vivax: Mg2+ (required) [Artz 2011]
Inhibitors (-) in Plasmodium vivax: ibandronate (a nitrogen-containing bisphosphonate) [Artz 2011]; nitrogen-containing bisphosphonates (Plasmodium vivax GGPP synthase can bind nitrogen-containing bisphosphonates strongly with the energetically favorable cooperation of three Mg2+, resulting in inhibition at IC50 concentrations below 100 nM. The aspartates at the start and end of the five-residue motif, the second aspartate-rich motif, in Plasmodium vivax GGPPSs both participate in the coordination of the third Mg2+) [Artz 2011]; zoledronate (a nitrogen-containing bisphosphonate) [Artz 2011]; [1-hydroxy-2-(3-pyridinyl)ethylidene]bisphosphonic acid (a nitrogen-containing bisphosphonate) [Artz 2011]
Ki in Plasmodium vivax: 0.0000107 mM for zoledronate (pH 7.7, 37°C, recombinant PvGGPPS) [Artz 2011]; 0.0000124 mM for [1-hydroxy-2-(3-pyridinyl)ethylidene]bisphosphonic acid (pH 7.7, 37°C, recombinant PvGGPPS) [Artz 2011]; 0.000016 mM for ibandronate (pH 7.7, 37°C, recombinant PvGGPPS) [Artz 2011]
IC50 in Plasmodium vivax: 0.0000433 mM for zoledronate (pH 7.7, 37°C, recombinant PvGGPPS) [Artz 2011]; 0.0000475 mM for [1-hydroxy-2-(3-pyridinyl)ethylidene]bisphosphonic acid (pH 7.7, 37°C, recombinant PvGGPPS) [Artz 2011]; 0.0000619 mM for ibandronate (pH 7.7, 37°C, recombinant PvGGPPS) [Artz 2011]
KM in Plasmodium vivax: 0.0019 mM for geranyl diphosphate (pH 7.7, 37°C, recombinant PvGGPPS) [Artz 2011]; 0.0032 mM for dimethylallyl diphosphate (pH 7.7, 37°C, recombinant PvGGPPS) [Artz 2011]; 0.0073 mM for (2E,6E)-farnesyl diphosphate (pH 7.7, 37°C, recombinant PvGGPPS) [Artz 2011]; 0.0084 mM for isopentenyl diphosphate (pH 7.7, 37°C, recombinant PvGGPPS) [Artz 2011]
kcat in Plasmodium vivax: 0.5 s-1 for dimethylallyl diphosphate (pH 7.7, 37°C, recombinant PvGGPPS) [Artz 2011]; 0.5 s-1 for geranyl diphosphate (pH 7.7, 37°C, recombinant PvGGPPS) [Artz 2011]; 0.8 s-1 for (2E,6E)-farnesyl diphosphate (pH 7.7, 37°C, recombinant PvGGPPS) [Artz 2011]; 0.8 s-1 for isopentenyl diphosphate (pH 7.7, 37°C, recombinant PvGGPPS) [Artz 2011]
kcat/KM in Plasmodium vivax: 100 mM-1 s-1 for (2E,6E)-farnesyl diphosphate (pH 7.7, 37°C, recombinant PvGGPPS) [Artz 2011]; 200 mM-1 s-1 for dimethylallyl diphosphate (pH 7.7, 37°C, recombinant PvGGPPS) [Artz 2011]; 300 mM-1 s-1 for geranyl diphosphate (pH 7.7, 37°C, recombinant PvGGPPS) [Artz 2011]
pH optimum in Plasmodium vivax: 7.7 (assay at) [Artz 2011]
Temperature optimum in Plasmodium vivax: 37 °C (assay at) [Artz 2011]
Crystal structure in Plasmodium vivax: purified recombinant GGPPS, in apo form or in complex with zoledronate, hanging drop vapour diffusion method, for the apo enzyme crystals: 0.0015 ml of 16.5 mg/ml protein in 10 mM HEPES, pH 7.5, 500 mM NaCl, is mixed with 0.0015 ml of reservoir solution containing 22% PEG 3350, 200 mM Li2SO4, 100 mM Tris, pH 8.5, for the inhibitor complex crystals: 0.0015 ml of 11.2 mg/ml protein and 10 mM zoledronate, 10 mM IPP, 10 mM MgCl2, 10 mM HEPES, pH 7.5, 500 mM NaCl are mixed with 0.0015 ml reservoir solution containing 20% PEG 3350, 200 mM Li2SO4, 100 mM Tris, 8.5, 18°C, overnight, X-ray diffraction structure determination and analysis at 2.1 A resolution [Artz 2011]
Cloning in Plasmodium vivax: gene PVX_092040 [Artz 2011]
Names used in Plasmodium vivax: geranylgeranyl pyrophosphate synthase [Artz 2011]; GGPP synthase [Artz 2011]; GGPPS [Artz 2011]

Protein in Arabidopsis thaliana: GGPPS1 (P34802) [Bouvier 2000, Barja 2020]; GGPPS1 (P34802) (gene GGPS1) [Ruppel 2013]; GGPPS1 (P34802) (gene GGPPS11) [Ruiz-Sola 2016]
Natural substrates and products in Arabidopsis thaliana: the GGPPS11 protein physically interacts with enzymes that use GGPP for the production of carotenoids, chlorophylls, tocopherols, phylloquinone, and plastoquinone [Ruiz-Sola 2016]; (2E,6E)-farnesyl diphosphate + isopentenyl diphosphate -> diphosphate + geranylgeranyl diphosphate [Barja 2020]
Substrates and products in Arabidopsis thaliana: (2E,6E)-farnesyl diphosphate + isopentenyl diphosphate -> diphosphate + geranylgeranyl diphosphate (the enzyme catalyze the sequential head-to-tail addition of three C5 molecules of isopentenyl diphosphate to dimethylallyl diphosphate with the concomitant release of pyrophosphate) [Barja 2020]; dimethylallyl diphosphate + isopentenyl diphosphate -> diphosphate + geranyl diphosphate (reaction of EC 2.5.1.1, the enzyme catalyze the sequential head-to-tail addition of three C5 molecules of isopentenyl diphosphate to dimethylallyl diphosphate with the concomitant release of pyrophosphate) [Barja 2020]; geranyl diphosphate + isopentenyl diphosphate -> diphosphate + (2E,6E)-farnesyl diphosphate (reaction of EC 2.5.1.10, the enzyme catalyze the sequential head-to-tail addition of three C5 molecules of isopentenyl diphosphate to dimethylallyl diphosphate with the concomitant release of pyrophosphate) [Barja 2020]
Specific activity in Arabidopsis thaliana: a fast and inexpensive spectrophotometric protocol is described for determining the kinetic parameters of SC-PTs in purified enzyme preparations, using an adapted assay for diphosphate quantification [Barja 2020]
Function in Arabidopsis thaliana: malfunction (the two T-DNA insertion mutant alleles, ggps1-2 and ggps1-3, result in seedling lethal albino and embryo-lethal phenotypes, respectively. Mutations in geranylgeranyl diphosphate synthase 1 affect chloroplast development in Arabidopsis thaliana. Temperature-sensitive leaf variegation mutant ggps1-1 is caused by a point mutation. Total chlorophyll and carotenoid levels are reduced in ggps1-1 white tissues as compared with green tissues. The ggps1-1 green sector photosynthetic rate is not elevated relative to wild-type tissues. Chloroplast development in green sectors of mutated leaves appear normal, whereas cells in white sectors contain abnormal plastids with numerous electron translucent bodies and poorly developed internal membranes. Mutant ggps1-1 phenotype, detailed overview) [Ruppel 2013]; physiological function (geranylgeranyl diphosphate synthase is a key enzyme in the isoprenoid biosynthetic pathway that catalyzes the formation of geranylgeranyl diphosphate, a precursor molecule to several biochemical pathways including those that lead into the biosynthesis of carotenoids and abscisic acid, prenyllipids such as the chlorophylls, and diterpenes such as gibberellic acid, in chlorplasts. GGPS1 is an essential key gene in the chlorophyll biosynthetic pathway) [Ruppel 2013]; malfunction (reduced GGPPS11 levels in the ggpps11-5 allele result in pale plants with smaller mesophyll chloroplasts. Levels of chlorophylls (a and b), carotenoids (beta-carotene, violaxanthin, neoxanthin, and lutein) and prenylquinones such as tocopherols (alpha-tocopherol and gamma-tocopherol), plastoquinones (plastochromanol-8 and plastoquinone-9) and phylloquinone are significantly reduced in ggpps11-5 seedlings, whereas complemented lines show a metabolite profile similar to that of wild-type controls, phenotype, overview) [Ruiz-Sola 2016]; metabolism (geranylgeranyl diphosphate is synthesized in different compartments by GGPP synthase (GGPPS) enzymes (the numbers refer to the Arabidopsis thaliana isoforms). Some of the enzymes channel geranylgeranyl diphosphate to specific isoprenoid pathways, isoprenoid biosynthesis in plant cell compartments, overview) [Ruiz-Sola 2016]; physiological function (gene GGPPS11, encoding the only plastid isozyme essential for plant development, functions as a hub gene among GGPPS paralogues and is required for the production of all major groups of plastid isoprenoids. Both gene co-expression and protein-protein interaction likely contribute to the channeling of geranylgeranyl diphosphate by GGPPS11. Metabolite analysis confirms the essential role of GGPPS11 in plastid isoprenoid metabolism. Isozyme GGPPS11 interacts with plastid enzymes that use geranylgeranyl diphosphate as substrate) [Ruiz-Sola 2016]
Function in Arabidopsis thaliana: metabolism (produces geranylgeranyl diphosphate for the synthesis of carotenoids in the chloroplast) [Barja 2020]; the enzyme supplies geranylgeranyl diphosphate or the production of carotenoids and other groups of plastidial isoprenoids [Barja 2020]
Localisation in Arabidopsis thaliana: chloroplast (GGPS1 is the major plastid-localized geranylgeranyl diphosphate synthase isozyme in Arabidopsis thaliana) [Ruppel 2013]; chloroplast [Ruiz-Sola 2016, Barja 2020]
Source tissue in Arabidopsis thaliana: leaf [Ruppel 2013]
Variants in Arabidopsis thaliana: an F2 mapping population is established by crossing ggps1-1 (Col ecotype) with the LER ecotype of Arabidopsis thaliana, analysis of sequence polymorphisms in 209 F2 recombinant lines homozygous for the ggps1-1 variegated phenotype place the mutation in a 63-kb region on chromosome 4 contained on bacterial artificial chromosome AP22. Phenotype analysis of two lines with T-DNA insertions in the coding region of At4g36810 (Salk_015098 and Salk_085914), and mutant ggps1-1 phenotype, detailed overview [Ruppel 2013]; construction of several GGPPS11 homozygous transgenic lines containing each a single T-DNA insertion that inactivates gene GGPPS11, mutant genotyping, overview [Ruiz-Sola 2016]
pH optimum in Arabidopsis thaliana: 7.5 (assay at. A simple in vitro assay is developed to measure the activity of geranylgeranyl diphosphate synthase and other short-chain prenyltransferases) [Barja 2020]
Cloning in Arabidopsis thaliana: gene GGPS1, genotyping, subcloning in Escherichia coli, expression of GFP-tagged enzyme in wild-type Arabidopsis thaliana plants via Agrobacterium tumefaciens (GV3101) transfection by floral dipping, semi-quantitative RT-PCR enzyme expression analysis [Ruppel 2013]; gene GGPPS11, constructs containing the GGPPS11 promoter and/or coding region are constructed and used for Agrobacterium-mediated transformation of Arabidopsis thaliana wild-type and GGPPS11-defective mutant plants, mutant genotyping, overview. Quantitative reverse transcription PCR analysis of wild-type and mutant GGPPS11 enzyme expression [Ruiz-Sola 2016]
Names used in Arabidopsis thaliana: geranylgeranyl diphosphate synthase 1 [Ruppel 2013]; geranylgeranyl diphosphate synthase 11 [Ruiz-Sola 2016]; GGPP synthase [Ruiz-Sola 2016]; GGPPS [Ruiz-Sola 2016]; GGPPS1 (UniProt) [Ruiz-Sola 2016]; GGPPS11 [Ruiz-Sola 2016, Barja 2020]; At4g36810 [Barja 2020]

Protein in Picea abies: D2IT07 (bifunctional geranyl diphosphate synthase and geranylgeranyl diphosphate synthase) [Schmidt 2010]
Substrates and products in Picea abies: dimethylallyl diphosphate + 3 isopentenyl diphosphate -> diphosphate + geranylgeranyl diphosphate (product: geranyl diphosphate activity of enzyme leads to additional production of geranyl diphosphate. The ratio of geranyl diphosphate to geranylgeranyl diphosphate produced averages approximately 9:1. No synthesis of farnesyl diphosphate) [Schmidt 2010]
Metals and ions in Picea abies: Mg2+ (required, activity reaches its highest value at 10 mM MgCl2. At 5 or 15 mM MgCl2, activity is about 65% of maximum) [Schmidt 2010]
KM in Picea abies: 0.39 mM for dimethylallyl diphosphate [Schmidt 2010]
kcat in Picea abies: 1.4 s-1 for dimethylallyl diphosphate [Schmidt 2010]
Expression in Picea abies: up-regulated (treatment with methyl jasmonate dramatically increases expression level in sapling) [Schmidt 2010]
Source tissue in Picea abies: bark (of sapling) [Schmidt 2010]; epithelial cell (protein is localized to epithelial cells surrounding the traumatic resin ducts) [Schmidt 2010]; sapling (expression is restricted to wood and bark) [Schmidt 2010]; xylem (of sapling) [Schmidt 2010]
Variants in Picea abies: DelP173/DelP174 (decrease in reaction rate) [Schmidt 2010]; G257D/P174C (little effect on reation rate, no effect on product composition) [Schmidt 2010]; I161M (little effect on reation rate, no effect on product composition) [Schmidt 2010]; I235T (decrease in reation rate, single product is geranyldiphosphate) [Schmidt 2010]; L180F (little effect on reation rate, product composition is about 98% geranyldiphosphate, 12% geranygeranyl diphosphate) [Schmidt 2010]; L180F/P174C (little effect on reation rate, product composition is about 98% geranyldiphosphate, 12% geranygeranyl diphosphate) [Schmidt 2010]; L273F (decrease in reation rate, single product is geranyl diphosphate) [Schmidt 2010]; M159I (little effect on reation rate, no effect on product composition) [Schmidt 2010]; M165C (little effect on reation rate, no effect on product composition) [Schmidt 2010]; M165Y (little effect on reation rate, product composition is about 90% geranyldiphosphate, 10% farnesyl diphosphate) [Schmidt 2010]; M175I (little effect on reation rate, product composition is about 95% geranyldiphosphate, 3% farnesyl diphosphate, 25% geranygeranyl diphosphate) [Schmidt 2010]; M175I/P174C (little effect on reation rate, single product is geranyldiphosphate) [Schmidt 2010]; M175I/P174S (little effect on reation rate, no effect on product composition) [Schmidt 2010]; P174C (little effect on reation rate, no effect on product composition) [Schmidt 2010]; P174S (little effect on reation rate, no effect on product composition) [Schmidt 2010]; V227M (decrease in reation rate) [Schmidt 2010]; V240L (decrease in reation rate, no effect on product composition) [Schmidt 2010]
Subunits in Picea abies: x * 40000, SDS-PAGE of recombinant protein [Schmidt 2010]
Molecular weight in Picea abies: 40000 Da (x * 40000, SDS-PAGE of recombinant protein) [Schmidt 2010]
Cloning in Picea abies: expression in Escherichia coli and in Picea abies embryogenic tissue [Schmidt 2010]
Names used in Picea abies: isoprenyl diphosphate synthase [Schmidt 2010]

References:
[Bouvier 2000] Bouvier, F.; Suire, C.; d'Harlingue, A.; Backhaus, R.A.; Camara, B. Molecular cloning of geranyl diphosphate synthase and compartmentation of monoterpene synthesis in plant cells (2000), Plant J., 24, 241-252.
[Sagami 1992] Sagami, H.; Korenaga, T.; Ogura, K.; Steiger, A.; Pyun, H.J.; Coates, R.M. Studies on geranylgeranyl diphosphate synthase from rat liver: specific inhibition by 3-azageranylgeranyl diphosphate (1992), Arch. Biochem. Biophys., 297, 314-320.
[Tachibana 1993a] Tachibana, A.; Tanaka, T.; Taniguchi, M.; Oi, S. Purification and characterization of geranylgeranyl diphosphate synthase from methanobacterium thermoformicicum Sf-4 (1993), Biosci. Biotechnol. Biochem., 57, 1129-1133.
[Tachibana 1993b] Tachibana, A.; Tanaka, T.; Taniguchi, M.; Oi, S. Potassium-stimulating mechanism of geranylgeranyl diphosphate synthase of Methanobacterium thermoformicicum SF-4 (1993), J. Biochem., 114, 389-392.
[Sagami 1993] Sagami, H.; Korenaga, T.; Ogura, K. Geranylgeranyl diphosphate synthase catalyzing the single condensation between isopentenyl diphosphate and farnesyl diphosphate (1993), J. Biochem., 114, 118-121.
[Sagami 1994] Sagami, H.; Morita, Y.; Ogura, K. Purification and properties of geranylgeranyl-diphosphate synthase from bovine brain (1994), J. Biol. Chem., 269, 20561-20566.
[Hefner 1998] Hefner, J.; Ketchum, R.E.B.; Croteau, R. Cloning and functional expression of a cDNA encoding geranylgeranyl diphosphate synthase from Taxus canadensis and assessment of the role of this prenyltransferase in cells induced for Taxol production (1998), Arch. Biochem. Biophys., 360, 62-74.
[Burke 2002b] Burke, C.; Croteau, R. Interaction with the small subunit of geranyl diphosphate synthase modifies the chain length specificity of geranylgeranyl diphosphate synthase to produce geranyl diphosphate (2002), J. Biol. Chem., 277, 3141-3149.
[Matsumura 2004] Matsumura, Y.; Kuzuguchi, T.; Sagami, H. Relationship between intron 4b splicing of the rat geranylgeranyl diphosphate synthase gene and the active enzyme expression level (2004), J. Biochem., 136, 301-312.
[Matsumura 2007] Matsumura, Y.; Kidokoro, T.; Miyagi, Y.; Marilingaiah, N.R.; Sagami, H. The carboxyl-terminal region of the geranylgeranyl diphosphate synthase is indispensable for the stabilization of the region involved in substrate binding and catalysis (2007), J. Biochem., 142, 533-537.
[Schmidt 2010] Schmidt, A.; Waechtler, B.; Temp, U.; Krekling, T.; Seguin, A.; Gershenzon, J. A bifunctional geranyl and geranylgeranyl diphosphate synthase is involved in terpene oleoresin formation in Picea abies (2010), Plant Physiol., 152, 639-655.
[Artz 2011] Artz, J.D.; Wernimont, A.K.; Dunford, J.E.; Schapira, M.; Dong, A.; Zhao, Y.; Lew, J.; Russell, R.G.; Ebetino, F.H.; Oppermann, U.; Hui, R. Molecular characterization of a novel geranylgeranyl pyrophosphate synthase from Plasmodium parasites (2011), J. Biol. Chem., 286, 3315-3322.
[Ruppel 2013] Ruppel, N.J.; Kropp, K.N.; Davis, P.A.; Martin, A.E.; Luesse, D.R.; Hangarter, R.P. Mutations in geranylgeranyl diphosphate synthase 1 affect chloroplast development in Arabidopsis thaliana (Brassicaceae) (2013), Am. J. Bot., 100, 2074-2084.
[Ruiz-Sola 2016] Ruiz-Sola, M.A.; Coman, D.; Beck, G.; Barja, M.V.; Colinas, M.; Graf, A.; Welsch, R.; Ruetimann, P.; Buehlmann, P.; Bigler, L.; Gruissem, W.; Rodriguez-Concepcion, M.; Vranova, E. Arabidopsis geranylgeranyl diphosphate synthase 11 is a hub isozyme required for the production of most photosynthesis-related isoprenoids (2016), New Phytol., 209, 252-264.
[Barja 2020] Barja, M.V.; Rodriguez-Concepcion, M. A Simple In vitro assay to measure the activity of geranylgeranyl diphosphate synthase and other short-chain prenyltransferases (2020), Methods Mol. Biol., 2083, 27-38 .